ATG8-mediated selective autophagy pathways in plants
Multiple Functions of ATG8 Family Proteins in Plant Autophagy. Fan Bu, et al. Front Cell Dev Biol. 2020;8:466. PMC7301642, F5

Schematic diagram of ATG8-mediated selective autophagy pathways in plants. Various ATG8-binding proteins act as selective autophagy receptors and mediate the delivery of specific target cargos to autophagosomes for degradation. NBR1, the first autophagy receptor identified in plants, mediates selective degradation of ubiquitinated protein aggregates and virulence factors; degradation of chloroplasts is mediated by three autophagic pathways: First, ATI1 binds and transports thylakoid proteins to vacuole for autophagic degradation through ATI1-PS bodies; Then, stromal components including Rubisco are engulfed by autophagic membrane to form Rubisco-containing bodies (RCBs) that are delivered to vacuole for degradation; Finally, the whole chloroplasts are entirely engulfed by the vacuolar membrane for degradation. ATG11 is involved in the autophagic degradation of mitochondria; however, the cargo receptor of mitophagy remains unknown. PEX6 and PEX10 may function as potential pexophagy receptors. In turn, degradation of the endoplasmic reticulum is mediated by another ATI protein, ATI3. RPN10 is involved in selective degradation of inactivated proteasomes extensively ubiquitylated. The selective autophagic degradation of BR signaling pathway transcription-factor BES1 is mediated by DSK2. Aquaporin PIP2;7 and porphyrin (heme) are both recognized by receptor TSPO and subjected to selective autophagic degradation. ORM1/2 proteins mediate the degradation of plant immune receptor FLS2. In addition to cooperating with autophagy receptors, some AIM/UIM-containing proteins, such as ATG1, ATG11, and GSNOR1, also bind directly to ATG8 to mediate their degradation.

Possible Homo sapiens genes, matched automatically to the figure's text: NBR1, TSPO, ORM1
